HDAC6-HDAC11 complex
Homo sapiens, CORUM

HDAC11, a member of the histone deacetylase family, is expressed in specific tissues and certain cancer cell lines. The enzyme localizes primarily to the nucleus and interacts with HDAC6 in vivo (PMID: 11948178).

Functions: histone deacetylase complex; histone deacetylase activity; nucleus; histone deacetylase binding
Cell line: dermal human fibroblast
Purification: coimmunoprecipitation; western blot
Reference: PMID 11948178

Subunits (2):
- HDAC11 (histone deacetylase 11): Histone deacetylase 11
- HDAC6 (histone deacetylase 6): Histone deacetylase 6
